Organism: Homo sapiens

Regulation collected from pathway and interaction resources:
1. GUCY2C (Guanylyl cyclase C) acts on [this gene product] [DOMINO, HPRD, IntAct, Lit-BM-17, PhosphoPoint, SPIKE; PMID 11950846]

Intercellular roles and location: intracellular, plasma membrane

Target: NHERF4
Identifier: Q86UT5
Protein name: Na(+)/H(+) exchange regulatory cofactor NHE-RF4